Pathway figure: Regulation of cell-non-autonomous proteostasis in metazoans
Paper: Regulation of cell-non-autonomous proteostasis in metazoans. Daniel O'Brien, et al. Essays Biochem. 2016 Oct 15;60(2):133-142. PMC5065704, F2
Text mining of the figure suggests these Caenorhabditis elegans genes: gcy-8, hsf-1, hsp-70, unc-13, xbp-1, hsp-90, pha-4

Caption: (A) XBP-1s cell-non-autonomous stress signalling in C. elegans. The HSR, the UPRER and the UPRmito are regulated by the nervous system. The AFD neuron-directed cell-non-autonomous HSR in C. elegans requires activation of a signalling pathway that depends on the neuronally expressed guanylate cyclase 8 (gcy-8). Transcellular chaperone signalling can also occur independent of neuronal control when activated in non-neuronal tissues, such as muscle or gut []. (B) Cell-non-autonomous stress signalling in mammals. Expression of transcriptionally active XBP-1s in the POMC neurons of mice triggers cell-non-autonomous XBP-1 splicing and activation of the UPR in hepatocytes (liver), resulting in improved glucose utilization and insulin sensitivity. Rats subjected to restraint stress produce stress hormones along the hypothalamus–pituitary–adrenal axis (such as adrenocorticotropin) which activates HSF1 in the adrenal gland of the kidney and hence up-regulates the expression of HSP70.
